Reaction: 3alpha,7alpha-dihydroxy-5beta-cholestane:NADP+ oxidoreductase (B-specific)
KEGG reaction R04819

## Equation
3alpha,7alpha-Dihydroxy-5beta-cholestane + NADP+ <=> 7alpha-Hydroxy-5beta-cholestan-3-one + NADPH + H+

## Compounds
- NADPH (C00005, C21H30N7O17P3)
- NADP+ (C00006, C21H29N7O17P3)
- H+ (C00080, H)
- 7alpha-Hydroxy-5beta-cholestan-3-one (C05451, C27H46O2)
- 3alpha,7alpha-Dihydroxy-5beta-cholestane (C05452, C27H48O2)

## Substrate-product pairs
- NADPH / NADP+ (RC00001)
- 7alpha-Hydroxy-5beta-cholestan-3-one / 3alpha,7alpha-Dihydroxy-5beta-cholestane (RC00144)

## Pathways
- Primary bile acid biosynthesis (map00120)
- Metabolic pathways (map01100)

## Modules
- Bile acid biosynthesis, cholesterol => cholate/chenodeoxycholate (M00104)

## Enzymes
- 3alpha-hydroxysteroid 3-dehydrogenase (Si-specific) (EC 1.1.1.50)

## Orthologs
- 3alpha-hydroxysteroid 3-dehydrogenase / chlordecone reductase (AKR1C4, K00037): human AKR1C4
